Organism: Vibrio splendidus LGP32
Source: RegPrecise 3
Regulator type: RNA regulatory element
Size: 1 genes in 1 operons
Method: comparative genomics reconstruction; positions are relative to the first gene's start codon

Regulated operons:
- tfoX. Element: GTCACGCACAGGGCA... at -214 (score 72.3). Genes: tfoX (VS_1087): Positive regulator of competence TfoX.

Regulon: GEMM_RNA_motif regulon
Biological process: Second messenger response
Effector: Cyclic diguanylate
Regulator family: RF01051
Regulog: GEMM_RNA_motif - Vibrionales
